Reaction: Phe-4-methylcoumaryl-7-amide (MNXM1099730) + H2O (WATER) = coumarin 120 (MNXM16857) + L-phenylalanine (MNXM741664)
Not balanced or not checked.

The same reaction in each source database:
- SABIO-RK: H2O + Phe-4-methylcoumaryl-7-amide = L-Phenylalanine + NH2Mec

Names: cytosol alanyl aminopeptidase
EC numbers: 3.4.11.14 (cytosol alanyl aminopeptidase)
Source identifiers: SABIO-RK 14399
MetaNetX MNXR172274
